26-Deglucoprotodioscin
KEGG compound C20678

## Properties
Formula: C45H74O17
Exact mass: 886.4926
Mol weight: 887.06

## Reactions
Protodioscin + H2O <=> 26-Deglucoprotodioscin + D-Glucose (R10530, EC 3.2.1.186)

## Cross-references
PubChem: 172232398
